Resumption of Xenopus oocyte meiosis
The G2-to-M transition from a phosphatase perspective: a new vision of the meiotic division. Tom Lemonnier, et al. Cell Div. 2020;15:9. PMC7249327, F2

Resumption of Xenopus oocyte meiosis. G2-arrested oocytes contain pre-MPF, i.e. inactive Cdk1-Cyclin B complexes in which Cdk1 is inhibited by T14 and Y15 phosphorylation. Progesterone initiates a signalling pathway that leads to T14-Y15 dephosphorylation of Cdk1. MPF promotes the breakdown of the nuclear envelope (GVBD for germinal vesicle breakdown, identified by a white spot at the pole of the brown hemisphere) and formation of the metaphase I spindle. After extrusion of the first polar body, the metaphase II spindle is organized and the oocyte arrests at this stage, until fertilization. Top: two pictures of Xenopus oocytes, G2 arrest (left) and GVBD (right)

Candidate Homo sapiens genes, from OCR of the figure and alias matching: CDK1, MSLN
